# platelet glycoprotein V
KEGG ortholog K06260
Symbol: GP5, CD42d

Pathways:
ECM-receptor interaction (map04512)
Platelet activation (map04611)
Hematopoietic cell lineage (map04640)

Functional classification:
KEGG Orthology (KO) > Brite Hierarchies > Protein families: signaling and cellular processes > CD molecules
CD molecules > Proteins

Genes in model organisms:
Homo sapiens (human): GP5
Mus musculus (house mouse): Gp5
Rattus norvegicus (rat): Gp5
Danio rerio (zebrafish): 101884430

References:
Ozaki Y et al. Platelet GPIb-IX-V-dependent signaling. J Thromb Haemost 3:1745-51 (2005) doi:10.1111/j.1538-7836.2005.01379.x
Hickey MJ et al. Human platelet glycoprotein V: characterization of the polypeptide and the related Ib-V-IX receptor system of adhesive, leucine-rich glycoproteins. Proc Natl Acad Sci U S A 90:8327-31 (1993) PMID:7690959
